ectoine biosynthetic gene cluster from Methylophaga alcalica (MIBiG BGC0000857)

Organism: Methylophaga alcalica (NCBI taxon 182774)
Biosynthetic class: other
Locus: EU315063.1
Annotation: completeness unknown, quality questionable.

Compounds
- ectoine: C6H10N2O2, 142.0742 Da; SMILES CC1=NCC[C@H](N1)C(=O)O; database ids pubchem:126041

Genes, in cluster order
- ABY40743.1: putative transcriptional regulator. predicted role: regulatory
- ectA (ABY40744.1): L-2,4-diaminobutyric acid acetyltransferase
- ectB (ABY40745.1): L-2,4-diaminobutyrate aminotransferase. predicted role: biosynthetic, additional; domain order Aminotran_3
- ectC (ABY40746.1): ectoine synthase. predicted role: biosynthetic; domains ectoine_synt
- ask (ABY40747.1): aspartokinase

References: PMID 19897647